Biological pathway related to TMPRSS2 predicted by KEGG
First comprehensive computational analysis of functional consequences of TMPRSS2 SNPs in susceptibility to SARS-CoV-2 among different populations. Alireza Paniri, et al. J Biomol Struct Dyn. 2020 :1-18. PMC7284145, F7

The biological pathway related to TMPRSS2 predicted by KEGG. Chromosome rearrangements between chromosome 21 which contains TMPRSS2 and other chromosomes lead to cellular migration, and invasion in prostate cancer through facilitating several transcription factors. ERG: ETS (erythroblast transformation-specific)-related gene; ETV1: ets translocation variant 1; ETV4: ets translocation variant 4; ETV5: ets translocation variant 5; PLAU: urokinase plasminogen activator; MMP: matrix metalloproteinase-3; IL1R2: interleukin 1 receptor type II; SPINT1: kunitz-type protease inhibitor 1; PLAT: tissue plasminogen activator; ZEB1: zinc finger homeobox protein 1.

Possible Homo sapiens genes, matched automatically to the figure's text: PLAU, PLAT, TMPRSS2, ERG, ZEB1, TF, IL1R2, ETV1, SPINT1, ETV4, ETV5
